# dipeptidyl-peptidase I
EC 3.4.14.1
Class: Hydrolases > Acting on peptide bonds (peptidases) > Dipeptidyl-peptidases and tripeptidyl-peptidases
Also called: cathepsin C; dipeptidyl aminopeptidase I; dipeptidyl transferase; dipeptide arylamidase I; DAP I

Reaction
Release of an N-terminal dipeptide, Xaa-Yaa!Zaa-, except when Xaa is Arg or Lys, or Yaa or Zaa is Pro

Comment
A Cl--dependent, lysosomal cysteine-type peptidase maximally active at acidic pH. Also polymerizes dipeptide amides, arylamides and esters at neutral pH. In peptidase family C1 (papain family).

Orthologs
cathepsin C (CTSC, K01275): human CTSC

History
EC 3.4.14.1 created 1961 as EC 3.4.4.9, transferred 1972 to EC 3.4.14.1

References
PLANTA RJ et al. THE CATALYTIC PROPERTIES OF CATHEPSIN C. Biochim Biophys Acta 89:511-9 (1964) PMID:14209333
Metroione RM et al. Purification and properties of dipeptidyl transferase (Cathepsin C). Biochemistry 5:1597-604 (1966) PMID:5961281
McDonald JK et al. New observations on the substrate specificity of cathepsin C (dipeptidyl aminopeptidase I). Including the degradation of beta-corticotropin and other peptide hormones. J Biol Chem 244:2693-709 (1969) PMID:4306035
McDonald JK and Schwabe C. Intracellular exopeptidases. In: Barrett AJ (ed). Proteinases in Mammalian Cells and Tissues. Amsterdam: North-Holland Publishing Co.; 1977. p. 311-391.
